Reactions and enzymes of one metabolic pathway
1. 2-aminoacrylate + H2O = pyruvate + NH3
   enzyme:  (EC SPONTANEOUS); 2-iminobutanoate/2-iminopropanoate deaminase (EC 3.5.99.10) [Homo sapiens RIDA; Mus musculus Rida; Escherichia coli K-12 ridA; Arabidopsis thaliana RIDA; Bacillus subtilis subsp. subtilis str. 168 ridA]
   note: spontaneous   two-step reaction (see R11100+R11099); natural substrates
   ids: KEGG R08698; MetaCyc RXN-8899; BRENDA BS454174
2. glutathione + methylacrylyl-CoA + H2O = 2-(glutathion-S-yl)-2-carboxypropane + coenzyme A + H+
   enzyme:  (EC 4.4.1)
   note: natural substrates
   ids: MetaCyc RXN-16193
3. 2-(glutathion-S-yl)-2-carboxypropane + oxidized electron carrier + H+ = 2-(glutathion-S-yl)-propene + CO2 + reduced two electron carrier
   enzyme:  (EC 4.1.1)
   note: natural substrates, generic
   ids: MetaCyc RXN-16198
4. S-allyl-L-cysteine + dioxygen + NADPH + H+ = alliin + H2O + NADP+
   enzyme:  (EC 1.14.13)
   note: natural substrates
   ids: MetaCyc RXN-8905
5. 2-(glutathion-S-yl)-propene + H2O = gamma-L-glutamyl-[(S)-allyl]-L-cysteine + glycine
   enzyme:  (EC 3.4.16)
   note: natural substrates
   ids: MetaCyc RXN-16195
6. alliin = allylsulfenate + 2-aminoprop-2-enoate
   enzyme: alliin lyase (EC 4.4.1.4)
   note: natural substrates
   ids: MetaCyc RXN-8898
7. gamma-L-glutamyl-[(S)-allyl]-L-cysteine + H2O = L-glutamate + S-allyl-L-cysteine
   enzyme: glutamyl aminopeptidase (EC 3.4.11.7) [Homo sapiens ENPEP; Mus musculus Enpep]
   note: natural substrates
   ids: MetaCyc RXN-16194
8. allylsulfenate = allicin + H2O
   enzyme: no enzyme assigned
   note: Symmetrical thiosulfinates arise from condensation of two molecules of sulfenic acids that share the same alk(en)yl group, here two molecules of allensulfenates condense to form allicin.; natural substrates
   ids: MetaCyc RXN-8900
9. allicin = thioacrolein + allylsulfenate
   enzyme: no enzyme assigned
   note: natural substrates
   ids: MetaCyc RXN-8901
10. thioacrolein = 2-vinyl-[4H]-1,3-dithin
   enzyme: no enzyme assigned
   note: natural substrates
   ids: MetaCyc RXN-16197
11. thioacrolein = 3-vinyl-[4H]-1,2-dithin
   enzyme: no enzyme assigned
   note: natural substrates
   ids: MetaCyc RXN-8902
Gene names in square brackets are Swiss-Prot proteins with that EC number.

Pathway: alliin metabolism (MetaCyc pathway; reactions matched in BKMS-react)